# MAP2K1
Type: protein
Organism: Homo sapiens
Identifier: Q02750
Protein name: Dual specificity mitogen-activated protein kinase kinase 1

Curated causal relations that act on it:
FGFR1 (Fibroblast growth factor receptor 1) up-regulates MAP2K1 (indirect).
  Evidence (PMID 12270934; Homo sapiens): Fibroblast growth factor-2 (FGF-2), in the presence of dexamethasone, isobutylmethylxanthine, and insulin, induces a prolonged activation of the MEK/ERK signaling pathway, which lasts for at least 12 h post-induction, and this activity is less sensitive to the MEK inhibitors

FGFR2 (Fibroblast growth factor receptor 2) up-regulates MAP2K1 (indirect).
  Evidence (PMID 12270934; Mus musculus, 3T3-L1 cell): Fibroblast growth factor-2 (FGF-2), in the presence of dexamethasone, isobutylmethylxanthine, and insulin, induces a prolonged activation of the MEK/ERK signaling pathway, which lasts for at least 12 h post-induction, and this activity is less sensitive to the MEK inhibitors

GIT1 (ARF GTPase-activating protein GIT1) up-regulates the activity of MAP2K1 by binding.
  Evidence (PMID 23325602; Homo sapiens, Hep-G2 cell): We found both MAT2B variants interact with GIT1. MAT2B directly promoted binding of GIT1 and ERK2 to MEK1. MAT2B and GIT1 interact and are overexpressed in most human liver and colon cancer specimens.

LAMTOR3 (Ragulator complex protein LAMTOR3) up-regulates MAP2K1 by binding.
  Evidence (PMID 15547943; Homo sapiens): We analyzed the ability of mp1 to bind to mek1, erk1, and to itself, and the regulation of these interactions. Gel filtration of cell lysates revealed two major mp1 peaks: a broad high molecular weight peak and a 28 kda complex. An mp1 mutant that lost mek1 binding no longer enhanced rasv12-stimulated erk1 activity, and functioned as a dominant negative, consistent with the concept that mp1 function depends on facilitating these oligomerizations.

WDR83 (WD repeat domain-containing protein 83) up-regulates MAP2K1 by binding.
  Evidence (PMID 15118098; Homo sapiens): Morg1 specifically associates with several components of the erk pathway, including mp1, raf-1, mek, and erk, and stabilizes their assembly into an oligomeric complex.

ARAF (Serine/threonine-protein kinase A-Raf) up-regulates MAP2K1 by phosphorylation at Ser222 (LIDSMANsFVGTRSY), Ser218 (VSGQLIDsMANSFVG).
  Evidence (PMID 8621729; Homo sapiens, HeLa cell): Our data demonstrated that a-raf is, indeed, a mek1 activator and may play a role in growth factor signaling The immunoprecipitates were assayed for GST-MEK1 activation. D, activation of MEK1 by A-Raf requires the presence of serine residue 218 and 222.

BRAF (Serine/threonine-protein kinase B-raf) up-regulates the activity of MAP2K1 by phosphorylation at Ser252 (DIWSMGLsLVEMAVG), Ser218 (VSGQLIDsMANSFVG), Ser248 (SVQSDIWsMGLSLVE), Ser222 (LIDSMANsFVGTRSY).
  Evidence (PMID 8413257; in vitro): Raf-1 phosphorylation of MEK activated it, as judged by its ability to stimulate the phosphorylation of myelin basic protein by glutathione S-transferase-ERK1.
  Evidence (PMID 8131746; Mus musculus, NIH-3T3 cell): Activation of mek family kinases requires phosphorylation of two conserved ser/thr residueserine residues 218 and 222 of human mek1 are the primary sites for phosphorylation by c-raf.

MAP2K1 (Dual specificity mitogen-activated protein kinase kinase 1) up-regulates the activity of MAP2K1 by phosphorylation at Ser304 (LSSYGMDsRPPMAIF).
  Evidence (PMID 8226933; in vitro): MEK1 and MEK2 can also be activated by autophosphorylation. Tyrosine 304 may be a candidate for the autophosphorylation site in MEK1.

MAP3K1 (Mitogen-activated protein kinase kinase kinase 1) up-regulates the activity of MAP2K1 by phosphorylation at Ser218 (VSGQLIDsMANSFVG), Ser222 (LIDSMANsFVGTRSY).
  Evidence (PMID 8131746; Mus musculus, NIH-3T3 cell): Phosphorylation at ser-218 and ser-222 by map kinase kinase kinases (raf or mekk1) positively regulates mek1 kinase activity.

MAP3K11 (Mitogen-activated protein kinase kinase kinase 11) up-regulates the activity of MAP2K1 by phosphorylation.
  Evidence (PMID 12738796; Homo sapiens): Here we report that MLK3 can phosphorylate and activate MEK-1 directly in vitro and also can induce MEK phosphorylation on its activation sites in vivo in COS-7 cells.

MAP3K2 (Mitogen-activated protein kinase kinase kinase 2) up-regulates MAP2K1 by phosphorylation.
  Evidence (PMID 11343802; Homo sapiens): Both mekk2 and mekk3 are able to activate the jun kinase pathway in vivo. However, following routine immunoprecipitation in triton x-100, mekk2 but not mekk3 is able to effectively phosphorylate both sek-1 and mek-1 and to undergo autophosphorylation

MAP3K21 (Mitogen-activated protein kinase kinase kinase 21) up-regulates the activity of MAP2K1 by phosphorylation at Ser218 (VSGQLIDsMANSFVG), Ser222 (LIDSMANsFVGTRSY).
  Evidence (PMID 23319808; Homo sapiens): These experiments showed that MEK1 is phosphorylated by MLK4 on Ser217/221

MAP3K8 (Mitogen-activated protein kinase kinase kinase 8) up-regulates MAP2K1 by phosphorylation at Ser218 (VSGQLIDsMANSFVG), Ser244 (GTHYSVQsDIWSMGL), Ser248 (SVQSDIWsMGLSLVE), Ser222 (LIDSMANsFVGTRSY).
  Evidence (PMID 15466476; Homo sapiens, HEK-293 cell): Cot proteins were used in an in vitro kinase assay using mek as a substrate. Samples were analyzed by western blotting. As seen in the cascade activity assay only wild-type cot was active against mekregulation of cot is of great interest to the signaling field since the cot/mek/erk pathway potentially plays a role in the etiology of inflammatory autoimmune diseases.
  Evidence (PMID 8131746; Homo sapiens): Activation of mek family kinases requires phosphorylation of two conserved ser/thr residues.Phosphopeptide analysis demonstrated that serine residues 218 and 222 of human mek1 are the primary sites for phosphorylation by c-raf

MOS (Proto-oncogene serine/threonine-protein kinase mos) up-regulates the activity of MAP2K1 by phosphorylation at Ser222 (LIDSMANsFVGTRSY).
  Evidence (PMID 7731726; Mus musculus): Our data indicate that Mos activated MEK1 in vitro as well as in vivo by phosphorylating Ser 222.

PAK (protein family: PAK1, PAK2) up-regulates MAP2K1 by phosphorylation at Ser298 (RTPGRPLsSYGMDSR).
  Evidence (PMID 16129686; Homo sapiens, HeLa cell): Inhibition of pak kinase activity dramatically decreased phosphorylation of mek1 at ser(298) in response to either pdgf or egf.

PAK1 (Serine/threonine-protein kinase PAK 1) up-regulates the activity of MAP2K1 by phosphorylation at Ser298 (RTPGRPLsSYGMDSR).
  Evidence (PMID 12876277; Homo sapiens, REF-52 cell): We find that adhesion to fibronectin induces pak1-dependent phosphorylation of mek1 on s298 and that this phosphorylation is necessary for efficient activation of mek1 and subsequent mapk activation.

PDPK1 (3-phosphoinositide-dependent protein kinase 1) up-regulates the activity of MAP2K1 by phosphorylation at Ser222 (LIDSMANsFVGTRSY).
  Evidence (PMID 15175348; Homo sapiens, HEK-293 cell): In vitro kinase assay revealed that the direct targets of pdk1 in the mapk pathway were the upstream mapk kinases mek1 and mek2. The identified pdk1 phosphorylation sites in mek1 and mek2 are ser222 and ser226, respectively, and are known to be essential for full activation

RAF1 (RAF proto-oncogene serine/threonine-protein kinase) up-regulates the activity of MAP2K1 by phosphorylation at Ser218 (VSGQLIDsMANSFVG), Ser222 (LIDSMANsFVGTRSY).
  Evidence (PMID 10359597; Homo sapiens): Among other effectors, active ras binds and activates the raf kinase, iniziating a kinase cascade involving serine phosporylation of mek1/2 (mapkk) and tyrosine and threonine phosphorylation of erk1/2 active raf phosphorylates mek phospholpeptide analysis demostrated that serine residues 218 and 222 of human mek1 are the primary sites for phosphorylation by c-raf.
  Evidence (PMID 10359597; Homo sapiens, ovary): Among other effectors, active ras binds and activates the raf kinase, iniziating a kinase cascade involving serine phosporylation of mek1/2 (mapkk) and tyrosine and threonine phosphorylation of erk1/2 ras activation leads to raf and subsequently mek activation. Phospholipide analysis demostrated that serine residues 218 and 222 of human mek1 are the primary sites for phosphorylation by c-raf.

2-(2-amino-3-methoxyphenyl)chromen-4-one (chemical) down-regulates MAP2K1 by chemical inhibition.
  Evidence (Other; Homo sapiens; Selleck)

2-(2-chloro-4-iodoanilino)-N-(cyclopropylmethoxy)-3,4-difluorobenzamide (chemical) down-regulates MAP2K1 by chemical inhibition.
  Evidence (Other; Homo sapiens; Selleck)

2-(2-chloro-4-iodoanilino)-N-(cyclopropylmethoxy)-3,4-difluorobenzamide (chemical) down-regulates the activity of MAP2K1 by chemical inhibition.
  Evidence (PMID 22037378; in vitro): Our data set represents the most detailed comprehensive assessment of the reactivity of known and clinical kinase inhibitors across the kinome published to date.   The data also show that for at least 15 of the 27 kinases that are the primary, intended targets for the compounds tested and that are represented in the assay panel, selective inhibitors, as assessed by both absolute selectivity across the kinome and selectivity relative to the primary target, are among the 72 tested here.

N-[(2S)-2,3-dihydroxypropyl]-3-(2-fluoro-4-iodoanilino)-4-pyridinecarboxamide (chemical) down-regulates MAP2K1 by chemical inhibition.
  Evidence (Other; Homo sapiens; Selleck)

PD318088 (chemical) down-regulates MAP2K1 by chemical inhibition.
  Evidence (Other; Homo sapiens; Selleck)

U0126 (chemical) down-regulates MAP2K1 by chemical inhibition.
  Evidence (PMID 9873633; Homo sapiens): The mek1/2 inhibitors pd98059, sl327, and u0126 have been extensively used to implicate erk1/2 in neuroplasticity. u0126 was found to functionally antagonize ap-1 transcriptional activity via noncompetitive the dual specificity kinase mek with an ic50 of 0.07 microm for mek 1 and 0.06 microm for mek 2.
  Evidence (PMID 11160424; Homo sapiens): The mek1/2 inhibitors pd98059, sl327, and u0126 have been extensively used to implicate erk1/2 in neuroplasticity. u0126 was found to functionally antagonize ap-1 transcriptional activity via noncompetitive the dual specificity kinase mek with an ic50 of 0.07 microm for mek 1 and 0.06 microm for mek 2.

U0126.EtOH (chemical) down-regulates MAP2K1 by chemical inhibition.
  Evidence (Other; Homo sapiens; Selleck)

selumetinib (chemical) down-regulates MAP2K1 by chemical inhibition.
  Evidence (Other; Homo sapiens; Selleck)

selumetinib (chemical) down-regulates the activity of MAP2K1 by chemical inhibition.
  Evidence (PMID 22037378; in vitro): Our data set represents the most detailed comprehensive assessment of the reactivity of known and clinical kinase inhibitors across the kinome published to date.   The data also show that for at least 15 of the 27 kinases that are the primary, intended targets for the compounds tested and that are represented in the assay panel, selective inhibitors, as assessed by both absolute selectivity across the kinome and selectivity relative to the primary target, are among the 72 tested here.

trametinib (chemical) down-regulates the activity of MAP2K1 by chemical inhibition.
  Evidence (PMID 26347206; Homo sapiens): Trametinib (Mekinist™) is a reversible and highly selective allosteric inhibitor of MEK1 and MEK2 with anticancer activity against metastatic melanoma carrying the BRAF V600 mutation.

trametinib (chemical) down-regulates MAP2K1 by chemical inhibition.
  Evidence (Other; Homo sapiens; Selleck)

PPP2CA (Serine/threonine-protein phosphatase 2A catalytic subunit alpha isoform) down-regulates MAP2K1 by dephosphorylation.
  Evidence (PMID 20626350; Homo sapiens): In particular, p38 mapk activity stimulates the physical association between ppa2 and mkk1/2- erk1/2 complex, leading to mkk1/2 dephosphorilation by pp2a.

CDK1 (Cyclin-dependent kinase 1) down-regulates MAP2K1 by phosphorylation at Thr286 (VEGDAAEtPPRPRTP), Thr292 (ETPPRPRtPGRPLSS).
  Evidence (PMID 8114697; Homo sapiens): P34cdc2 catalyzes the in vitro phosphorylation of mkk1 on both of these threonine residues and inactivates mkk1 enzymatic activity. Both sites are phosphorylated in vivo as well

CDK5/CDK5R1 (complex: CDK5, CDK5R1) down-regulates the activity of MAP2K1 by phosphorylation at Thr286 (VEGDAAEtPPRPRTP).
  Evidence (PMID 11684694; Mus musculus, NIH-3T3 cell): Phosphorylation of MEK1 by cdk5/p35 down-regulates the mitogen-activated protein kinase pathway.   suggesting that Thr286 in MEK1 is a site of cdk5/p35 phosphorylation that inhibits MEK1 activity.

ERK1/2 (protein family: MAPK3, MAPK1) down-regulates the activity of MAP2K1 by phosphorylation at Thr292 (ETPPRPRtPGRPLSS), Thr386 (IGLNQPStPTHAAGV).
  Evidence (PMID 14993270; Chlorocebus aethiops, COS cell): We propose that activation of erk during adhesion creates a feedback system in which erk phosphorylates mek1 on t292, and this in turn blocks additional s298 phosphorylation in response to integrin signaling.
  Evidence (PMID 10567369; Homo sapiens, HEK-293 cell): An ERK2-binding site at the N terminus of MEK1 was reported to mediate their stable association. We examined the importance of this binding site in the feedback phosphorylation of mek1 on thr(292) and thr(386) by erk2

MAPK1 (Mitogen-activated protein kinase 1) down-regulates the activity of MAP2K1 by phosphorylation at Thr292 (ETPPRPRtPGRPLSS), Thr386 (IGLNQPStPTHAAGV).
  Evidence (PMID 14993270; Chlorocebus aethiops, COS cell): We propose that activation of erk during adhesion creates a feedback system in which erk phosphorylates mek1 on t292, and this in turn blocks additional s298 phosphorylation in response to integrin signaling.
  Evidence (PMID 10567369; Homo sapiens): An ERK2-binding site at the N terminus of MEK1 was reported to mediate their stable association. We examined the importance of this binding site in the feedback phosphorylation of mek1 on thr(292) and thr(386) by erk2